FRMD5 (FERM domain containing 5)
Signalling relations curated in SPIKE. Organism: Homo sapiens.

Interacts with: NELFCD (Y2H) [PMID 16169070]